Enzyme: 6-hydroxyhexanoate dehydrogenase
EC 1.1.1.258
Class: Oxidoreductases > Acting on the CH-OH group of donors > With NAD+ or NADP+ as acceptor
Systematic name: 6-hydroxyhexanoate:NAD+ oxidoreductase

Reaction
* 6-hydroxyhexanoate + NAD+ = 6-oxohexanoate + NADH + H+

Reactions in KEGG
* 6-Hydroxyhexanoic acid + NAD+ <=> Adipate semialdehyde + NADH + H+ (R05283)

Substrates
* 6-hydroxyhexanoate; NAD+

Products
* 6-oxohexanoate; NADH; H+

Pathways
* Caprolactam degradation (map00930)
* Microbial metabolism in diverse environments (map01120)

Comment
* Involved in the cyclohexanol degradation pathway in Acinetobacter NCIB 9871.

Orthologs
* 6-hydroxyhexanoate dehydrogenase (chnD, K19961)

History
* EC 1.1.1.258 created 2000

References
* Donoghue NA and Trudgill PW. The metabolism of cyclohexanol by Acinetobacter NCIB 9871. Eur J Biochem 60:1-7 (1975) PMID:1261
* Hecker LI et al. Formation of epsilon-hydroxycaproate and epsilon-aminocaproate from N-nitrosohexamethyleneimine: evidence that microsomal alpha-hydroxylation of cyclic nitrosamines may not always involve the insertion of molecular oxygen into the substrate. Chem Biol Interact 49:235-48 (1984) PMID:6722936
